Enzyme: S-methyl-5-thioribose-1-phosphate isomerase
EC 5.3.1.23
Class: Isomerases > Intramolecular oxidoreductases > Interconverting aldoses and ketoses, and related compounds
Systematic name: S-methyl-5-thio-alpha-D-ribose-1-phosphate aldose-ketose-isomerase
Also called: methylthioribose 1-phosphate isomerase; 1-PMTR isomerase; 5-methylthio-5-deoxy-D-ribose-1-phosphate ketol-isomerase; S-methyl-5-thio-5-deoxy-D-ribose-1-phosphate ketol-isomerase; S-methyl-5-thio-5-deoxy-D-ribose-1-phosphate aldose-ketose-isomerase; 1-phospho-5'-S-methylthioribose isomerase; S-methyl-5-thio-D-ribose-1-phosphate aldose-ketose-isomerase

Reaction
  S-methyl-5-thio-alpha-D-ribose 1-phosphate = S-methyl-5-thio-D-ribulose 1-phosphate

Reactions in KEGG
  S-Methyl-5-thio-D-ribose 1-phosphate <=> S-Methyl-5-thio-D-ribulose 1-phosphate (R04420)

Substrates
  S-methyl-5-thio-alpha-D-ribose 1-phosphate

Products
  S-methyl-5-thio-D-ribulose 1-phosphate

Pathways
  Cysteine and methionine metabolism (map00270)
  Metabolic pathways (map01100)

Orthologs
  methylthioribose-1-phosphate isomerase (mtnA, K08963): human MRI1; budding yeast MRI1; Arabidopsis AT2G05830

History
  EC 5.3.1.23 created 1989

References
  Ghoda LY et al. Characterization of a defect in the pathway for converting 5'-deoxy-5'-methylthioadenosine to methionine in a subline of a cultured heterogeneous human colon carcinoma. J Biol Chem 259:6715-9 (1984) PMID:6725268
  Trackman PC and Abeles RH. Methionine synthesis from 5'-S-Methylthioadenosine. Resolution of enzyme activities and identification of 1-phospho-5-S methylthioribulose. J Biol Chem 258:6717-20 (1983) PMID:6853500
  Furfine ES and Abeles RH. Intermediates in the conversion of 5'-S-methylthioadenosine to methionine in Klebsiella pneumoniae. J Biol Chem 263:9598-606 (1988) PMID:2838472
